Acid phosphatase-like protein 2 (gene ACPL2, UniProt Q8TE99, HMDBP11006, locus 3q23)

Organism: Homo sapiens
Type: enzyme
EC: 3.1.3.-
Location: Secreted (Potential)
General function: Involved in acid phosphatase activity
Domains: Acid_phosphat_A (PF00328)

Reactions
A phosphate monoester + Water = an alcohol + Phosphate (experimental data)

Associated metabolites
Propyl alcohol; 1-Butanol; Isobutanol; 1-Pentanol; 1-Hexanol; Isopropyl alcohol; Water; Phosphate

Gene Ontology
Cellular component: extracellular region
Function: phosphatase activity; acid phosphatase activity; phosphoric ester hydrolase activity; hydrolase activity; catalytic activity; hydrolase activity, acting on ester bonds
Molecular function: acid phosphatase activity

References
PMID 14702039, PMID 15489334, PMID 12975309